SSR3: pathway-derived functional interactions
Reactome functional interaction network. Organism: Homo sapiens.

SSR3 is acted on by [catalysis] SEC11A, SEC11C, SPCS1, SPCS2, SPCS3.
SSR3 is functionally linked, without direction, to [same complex, shared input] FAU, RPL10, RPL10A, RPL11, RPL12, RPL13, RPL13A, RPL14, RPL15, RPL17, RPL18, RPL18A, RPL19, RPL21, RPL22, RPL23, RPL23A, RPL24, RPL26, RPL27, RPL27A, RPL28, RPL29, RPL3, RPL30, RPL31, RPL32, RPL34, RPL35, RPL35A, RPL36, RPL36A, RPL37, RPL37A, RPL38, RPL39, RPL4, RPL41, RPL5, RPL6, RPL7, RPL7A, RPL8, RPL9, RPLP0, RPLP1, RPLP2, RPS10, RPS11, RPS12, RPS13, RPS14, RPS15, RPS15A, RPS16, RPS17, RPS18, RPS19, RPS2, RPS20, RPS21, RPS23, RPS24, RPS25, RPS26, RPS27, RPS27A, RPS28, RPS29, RPS3, RPS3A, RPS4X, RPS4Y1, RPS5, RPS6, RPS7, RPS8, RPS9, RPSA, UBA52.
SSR3 is functionally linked, without direction, to [same complex] DDOST, RPN1, RPN2, SEC61B, SEC61G, SSR1, SSR2, SSR4, TRAM1.
SSR3 is functionally linked, without direction, to [shared input] SRP14, SRP19, SRP54, SRP68, SRP72, SRP9, SRPRA, SRPRB.